Curated chemical-gene interactions, Comparative Toxicogenomics Database
Organism: Sus scrofa

Interactions in context:
- Dietary Fats affects the reaction [the compound affects the expression of FFAR1 mRNA] (PMID 31360149)
- the compound affects the reaction [Dietary Fats affects the expression of FFAR1 mRNA] (PMID 31360149)

Compound: Sodium Chloride (MeSH D012965)
